drosopterin and aurodrosopterin biosynthesis (MetaCyc pathway; reactions matched in BKMS-react)

1. 2-amino-6-acetyl-3,7,8,9-tetrahydro-3H-pyrimido[4,5-b][1,4]diazepin-4-one + glutathione disulfide + H2O = 6-pyruvoyltetrahydropterin + 2 glutathione
   enzyme: pyrimidodiazepine synthase (EC 1.5.4.1)
   note: natural substrates
   ids: KEGG R03984; MetaCyc 1.5.4.1-RXN; BRENDA BR40353
2. 7,8-dihydropterin + 2-amino-6-acetyl-3,7,8,9-tetrahydro-3H-pyrimido[4,5-b][1,4]diazepin-4-one = drosopterin + H2O
   enzyme: no enzyme assigned
   note: natural substrates
   ids: MetaCyc RXN-15262
3. 7,8-dihydrolumazine + 2-amino-6-acetyl-3,7,8,9-tetrahydro-3H-pyrimido[4,5-b][1,4]diazepin-4-one = aurodrosopterin + H2O
   enzyme: no enzyme assigned
   note: natural substrates
   ids: MetaCyc RXN-15263
4. (6R)-6-pyruvoyl-5,6,7,8-tetrahydropterin = 7,8-dihydropterin
   enzyme:  (EC SPONTANEOUS)
   note: The complete reaction equation has not been established. It is uncertain whether this reaction occurs spontaneously, or is enzymatically catalyzed |CITS: [19567870]|. It has been proposed that the analogous conversion of |FRAME: TETRA-H-BIOPTERIN| to |FRAME: CPD0-1718| occurs via nonenzymatic side chain release |CITS: [5543324][5809723]|.; natural substrates
   ids: MetaCyc RXN-15260
5. 7,8-dihydropterin + H2O = 7,8-dihydrolumazine + NH3
   enzyme: guanine deaminase (EC 3.5.4.3) [Homo sapiens GDA; Mus musculus Gda; Saccharomyces cerevisiae S288C GUD1; Escherichia coli K-12 guaD; Bacillus subtilis subsp. subtilis str. 168 guaD]
   note: natural substrates
   ids: MetaCyc RXN-15261; BRENDA BS414173
6. GTP + H2O = formate + 7,8-dihydroneopterin 3'-triphosphate
   enzyme: GTP cyclohydrolase I (EC 3.5.4.16) [Homo sapiens GCH1; Mus musculus Gch1; Saccharomyces cerevisiae S288C FOL2; Escherichia coli K-12 folE; Arabidopsis thaliana GCH1; Bacillus subtilis subsp. subtilis str. 168 folE, folE2]
   note: four-step reaction (see R00428+R05046+R05048+R04639); natural substrates
   ids: KEGG R00424; MetaCyc GTP-CYCLOHYDRO-I-RXN; SABIO-RK 9177; BRENDA BR22737
7. 7,8-dihydroneopterin 3'-triphosphate = 6-pyruvoyl-5,6,7,8-tetrahydropterin + triphosphate
   enzyme: 6-pyruvoyltetrahydropterin synthase (EC 4.2.3.12) [Homo sapiens PTS; Mus musculus Pts]
   note: natural substrates
   ids: KEGG R04286; MetaCyc 4.2.3.12-RXN; SABIO-RK 9435; BRENDA BR48350
Gene names in square brackets are Swiss-Prot proteins with that EC number.